One subsystem of Koduru2022 - Lactococcus lactis subsp. cremoris NZ9000 (BioModels MODEL2210190009), a genome-scale metabolic model of Lactococcus cremoris subsp. cremoris NZ9000: 6 reactions and 17 genes.

reaction | equation | compartment | EC | gene rule | PMID
ATP hydrolase | ATP + H2O → ADP + H + Phosphate | cytoplasm | 3.6.1.15 | COBRAProtein104 [LLNZ_RS02340] | -
ATP synthase three protons for one ATP | ADP [cytoplasm] + 3 H [extracellular] + Phosphate [cytoplasm] ⇌ ATP [cytoplasm] + H2O [cytoplasm] + 2 H [cytoplasm] | several | 3.6.3.14 | COBRAProtein106 [LLNZ_RS09710] and COBRAProtein107 [LLNZ_RS09715] and COBRAProtein108 [LLNZ_RS09720] and COBRAProtein109 [LLNZ_RS09725] and COBRAProtein110 [LLNZ_RS09730] and COBRAProtein111 [LLNZ_RS09735] and COBRAProtein112 [LLNZ_RS09740] and COBRAProtein113 [LLNZ_RS09745] | -
cytochrome bd-type quinol oxidase, subunit 1 | O2 + 2 Ubiquinol-8 → 2 H2O + 2 Ubiquinone-8 | cytoplasm | 1.10.3.11 | COBRAProtein154 [LLNZ_RS09310] and COBRAProtein155 [LLNZ_RS09315] | - Closed in the default model.
Quinone reductase | H + Nicotinamide adenine dinucleotide phosphate reduced + Ubiquinone-8 ⇌ NADP+ + Ubiquinol-8 | cytoplasm | 1.6.5.5 | COBRAProtein72 [LLNZ_RS09250] | -
menaquinol oxidase | 2 H [cytoplasm] + Menaquinol_7 [cytoplasm] + 0.5 O2 [cytoplasm] → H2O [cytoplasm] + 2 H [extracellular] + Menaquinone_7 [cytoplasm] | several | 1.10.3.11 | COBRAProtein154 [LLNZ_RS09310] and COBRAProtein155 [LLNZ_RS09315] | - Closed in the default model.
NADH dehydrogenase Menaquinone 7 no proton | H + Menaquinone_7 + Nicotinamide adenine dinucleotide reduced → Menaquinol_7 + NAD+ | cytoplasm | 1.6.5.3 | COBRAProtein385 [LLNZ_RS08700] or COBRAProtein384 [LLNZ_RS08695] or COBRAProtein382 [LLNZ_RS01030] or COBRAProtein386 [LLNZ_RS12295] or COBRAProtein383 [LLNZ_RS06335] | -

Genes: COBRAProtein104, COBRAProtein106, COBRAProtein107, COBRAProtein108, COBRAProtein109, COBRAProtein110, COBRAProtein111, COBRAProtein112, COBRAProtein113, COBRAProtein154, COBRAProtein155, COBRAProtein385, COBRAProtein384, COBRAProtein382, COBRAProtein386, COBRAProtein383, COBRAProtein72

Subsystem: Oxidative phosphorylation